RIG-I-like receptors (RLRs) mediated signal transduction pathway
Targeting nuclear acid-mediated immunity in cancer immune checkpoint inhibitor therapies. Miaoqin Chen, et al. Signal Transduct Target Ther. 2020;5:270. PMC7677403, F1

RIG-I-like receptors (RLRs) mediated signal transduction pathway. RIG-I-like receptors (RLRs) have been identified as important cytoplasmic RNA sensors, including RIG-I, MDA5, and LGP2. RLRs are common in sharing the DExD/H-box helicase domain and C-terminal domain (CTD), and RIG-I and MDA5 contain two N-terminal tandem caspase activation and recruitment domains (CARD), while LGP2 lacks CARD. RIG-I detects cytoplasmic viral short dsRNA that contains a 5′-triphosphate or 5′-diphosphate moiety, whereas MDA5 recognized long dsRNA structures. LGP2 can bind RNA ligands of RIG-I, interfering with IKK recruitment to MAVS through protein interaction or binding to RIG-I through a repressor domain directly, to inhibit the activation of RIG-I. LGP2 can increase the ability of MDA5 to form stable filaments on dsRNA to promote the MDA5- mediated pathway. LGP2 interacts with TRAF and disrupt its activity, which results in the disruption of IRFs and NFκB activation. Activated RIG-I and MDA5 induce the recruitment and polymerization of the adapter MAVS on the mitochondrial membrane. Then MAVS activates TBK1 as well as the IKK complex, which activates IRF3 and IRF7, and NF-κB. And the gene expression of IFNs, pro-inflammatory cytokines and chemokines is induced to defend viral and modulate the immunity

Possible Homo sapiens genes, matched automatically to the figure's text: CTD, MAVS, IRF3, IRF7
Possible Mus musculus genes, matched automatically to the figure's text: Mavs, Tbk1, Irf3, Irf7
